# XRE family transcriptional regulator, regulator of sulfur utilization
KEGG ortholog K23779
Symbol: sutR

Functional classification:
* KEGG Orthology (KO) > Brite Hierarchies > Protein families: genetic information processing > Transcription factors
* Transcription factors > Prokaryotic type > Helix-turn-helix > XRE family

Genes in model organisms:
* Escherichia coli K-12 MG1655: sutR

Cross-references:
* COG: COG1396

References:
* Yamamoto K et al. Regulatory role of transcription factor SutR (YdcN) in sulfur utilization in Escherichia coli. Microbiology 161:99-111 (2015) PMID:25406449
